EC 1.2.1.59: glyceraldehyde-3-phosphate dehydrogenase (NAD(P)(+)) (phosphorylating)

Other names: NAD(P)-dependent glyceraldehyde-3-phosphate dehydrogenase; triosephosphate dehydrogenase (NAD(P)(+)); triosephosphate dehydrogenase (NAD(P))
Class: Oxidoreductases (EC 1.-.-.-) > Acting on the aldehyde or oxo group of donors (EC 1.2.-.-) > With NAD(+) or NADP(+) as acceptor (EC 1.2.1.-)
Reaction catalysed:
- D-glyceraldehyde 3-phosphate + phosphate + NADP(+) = (2R)-3-phospho-glyceroyl phosphate + NADPH + H(+)
- D-glyceraldehyde 3-phosphate + phosphate + NAD(+) = (2R)-3-phospho-glyceroyl phosphate + NADH + H(+)
Rhea reactions: D-glyceraldehyde 3-phosphate + phosphate + NADP(+) = (2R)-3-phospho-glyceroyl phosphate + NADPH + H(+) (RHEA:10296); D-glyceraldehyde 3-phosphate + phosphate + NAD(+) = (2R)-3-phospho-glyceroyl phosphate + NADH + H(+) (RHEA:10300)
Comments:
- NAD(+) and NADP(+) can be used as cofactors with similar efficiency, unlike EC 1.2.1.12 and EC 1.2.1.13, which are NAD(+)- and NADP(+)-dependent, respectively.
Pathways recorded on its proteins:
- Carbohydrate degradation; glycolysis; pyruvate from D-glyceraldehyde 3-phosphate (57)
- Carbohydrate biosynthesis; Calvin cycle (3)
- Carbohydrate biosynthesis; gluconeogenesis (1)

Swiss-Prot proteins (61 in 59 organisms):
- Aeropyrum pernix (strain ATCC 700893 / DSM 11879 / JCM 9820 / NBRC 100138 / K1): gap (Q9YFS9)
- Archaeoglobus fulgidus (strain ATCC 49558 / DSM 4304 / JCM 9628 / NBRC 100126 / VC-16): gap (O28542)
- Bacillus subtilis (strain 168): gapB (O34425)
- Guillardia theta (Cryptophyte) (Cryptomonas phi): GAPC1 (O09452)
- Haloarcula marismortui (strain ATCC 43049 / DSM 3752 / JCM 8966 / VKM B-1809) (Halobacterium marismortui): gap (Q5V061)
- Haloarcula vallismortis (Halobacterium vallismortis): gap (Q48335)
- Halobacterium salinarum (strain ATCC 29341 / DSM 671 / R1): gap (B0R2M2)
- Halobacterium salinarum (strain ATCC 700922 / JCM 11081 / NRC-1) (Halobacterium halobium): gap (Q9HSS7)
- Hyperthermus butylicus (strain DSM 5456 / JCM 9403 / PLM1-5): gap (A2BLC6)
- Metallosphaera sedula (strain ATCC 51363 / DSM 5348 / JCM 9185 / NBRC 15509 / TH2): gap (A4YHA5)
- Methanobacterium bryantii: gap (P19314)
- Methanobacterium formicicum: gap (P19315)
- Methanobrevibacter smithii (strain ATCC 35061 / DSM 861 / OCM 144 / PS): gap (A5ULT9)
- Methanocaldococcus jannaschii (strain ATCC 43067 / DSM 2661 / JAL-1 / JCM 10045 / NBRC 100440) (Methanococcus jannaschii): gap (Q58546)
- Methanococcoides burtonii (strain DSM 6242 / NBRC 107633 / OCM 468 / ACE-M): gap (Q12XM4)
- Methanococcus aeolicus (strain ATCC BAA-1280 / DSM 17508 / OCM 812 / Nankai-3): gap (A6UUN9)
- Methanococcus maripaludis (strain C5 / ATCC BAA-1333): gap (A4FZL2)
- Methanococcus maripaludis (strain C6 / ATCC BAA-1332): gap (A9A6M9)
- Methanococcus maripaludis (strain C7 / ATCC BAA-1331): gap (A6VIW4)
- Methanococcus maripaludis (strain DSM 14266 / JCM 13030 / NBRC 101832 / S2 / LL): gap (Q6M0E6)
- Methanococcus vannielii (strain ATCC 35089 / DSM 1224 / JCM 13029 / OCM 148 / SB): gap (A6URW1)
- Methanoculleus marisnigri (strain ATCC 35101 / DSM 1498 / JR1): gap (A3CYG8)
- Methanopyrus kandleri (strain AV19 / DSM 6324 / JCM 9639 / NBRC 100938): gap (P58839)
- Methanoregula boonei (strain DSM 21154 / JCM 14090 / 6A8): gap (A7IB57)
- Methanosarcina acetivorans (strain ATCC 35395 / DSM 2834 / JCM 12185 / C2A): gapA (P58837), gapB (P58838)
- Methanosarcina barkeri (strain Fusaro / DSM 804): gap1 (Q46AH5), gap2 (Q465K9)
- Methanosarcina mazei (strain ATCC BAA-159 / DSM 3647 / Goe1 / Go1 / JCM 11833 / OCM 88) (Methanosarcina frisia): gap (Q8PTD3)
- Methanosphaera stadtmanae (strain ATCC 43021 / DSM 3091 / JCM 11832 / MCB-3): gap (Q2NEN0)
- Methanospirillum hungatei JF-1 (strain ATCC 27890 / DSM 864 / NBRC 100397 / JF-1): gap (Q2FNA2)
- Methanothermobacter thermautotrophicus (strain ATCC 29096 / DSM 1053 / JCM 10044 / NBRC 100330 / Delta H) (Methanobacterium thermoautotrophicum): gap (O27090)
- Methanothermus fervidus: gap (P10618)
- Natronomonas pharaonis (strain ATCC 35678 / DSM 2160 / CIP 103997 / JCM 8858 / NBRC 14720 / NCIMB 2260 / Gabara) (Halobacterium pharaonis): gap (Q3IUT3)
- Nostoc sp. (strain PCC 7120 / SAG 25.82 / UTEX 2576): gap2 (P58554)
- Picrophilus torridus (strain ATCC 700027 / DSM 9790 / JCM 10055 / NBRC 100828 / KAW 2/3): gap (Q6L125)
- Pyrobaculum aerophilum (strain ATCC 51768 / DSM 7523 / JCM 9630 / CIP 104966 / NBRC 100827 / IM2): gap (Q8ZWK7)
- Pyrobaculum arsenaticum (strain DSM 13514 / JCM 11321 / PZ6): gap (A4WIW2)
- Pyrobaculum calidifontis (strain DSM 21063 / JCM 11548 / VA1): gap (A3MTU1)
- Pyrobaculum islandicum (strain DSM 4184 / JCM 9189 / GEO3): gap (A1RV79)
- Pyrobaculum neutrophilum (strain DSM 2338 / JCM 9278 / NBRC 100436 / V24Sta) (Thermoproteus neutrophilus): gap (B1YD06)
- Pyrococcus abyssi (strain GE5 / Orsay): gap (Q9V1P1)
- Pyrococcus furiosus (strain ATCC 43587 / DSM 3638 / JCM 8422 / Vc1): gap (P61879)
- Pyrococcus horikoshii (strain ATCC 700860 / DSM 12428 / JCM 9974 / NBRC 100139 / OT-3): gap (O59494)
- Pyrococcus woesei: gap (P61880)
- Saccharolobus islandicus (strain L.S.2.15 / Lassen #1) (Sulfolobus islandicus): gap (C3MQN0)
- Saccharolobus islandicus (strain M.14.25 / Kamchatka #1) (Sulfolobus islandicus): gap (C3MWN0)
- Saccharolobus islandicus (strain M.16.27) (Sulfolobus islandicus): gap (C3N6F0)
- Saccharolobus islandicus (strain M.16.4 / Kamchatka #3) (Sulfolobus islandicus): gap (C4KHW5)
- Saccharolobus islandicus (strain Y.G.57.14 / Yellowstone #1) (Sulfolobus islandicus): gap (C3NEV8)
- Saccharolobus islandicus (strain Y.N.15.51 / Yellowstone #2) (Sulfolobus islandicus): gap (C3NGT6)
- Saccharolobus solfataricus (strain ATCC 35092 / DSM 1617 / JCM 11322 / P2) (Sulfolobus solfataricus): gap (P39460)
- Sulfolobus acidocaldarius (strain ATCC 33909 / DSM 639 / JCM 8929 / NBRC 15157 / NCIMB 11770): gap (Q4J940)
- Sulfurisphaera tokodaii (strain DSM 16993 / JCM 10545 / NBRC 100140 / 7) (Sulfolobus tokodaii): gap (Q971K2)
- Synechocystis sp. (strain ATCC 27184 / PCC 6803 / Kazusa): gap2 (P80505)
- Thermococcus kodakarensis (strain ATCC BAA-918 / JCM 12380 / KOD1) (Pyrococcus kodakaraensis (strain KOD1)): gap (Q5JHB5)
- Thermococcus onnurineus (strain NA1): gap (B6YUU0)
- Thermococcus sibiricus (strain DSM 12597 / MM 739): gap (C6A312)
- Thermoplasma acidophilum (strain ATCC 25905 / DSM 1728 / JCM 9062 / NBRC 15155 / AMRC-C165): gap (Q9HJ69)
- Thermoplasma volcanium (strain ATCC 51530 / DSM 4299 / JCM 9571 / NBRC 15438 / GSS1): gap (Q97BJ8)
- Trichormus variabilis (strain ATCC 29413 / PCC 7937) (Anabaena variabilis): gap2 (P34917)
